Organism: Homo sapiens
Source: miRTarBase
Content: experimentally tested microRNA to target interactions; genes are those of the organism named

Repressed targets with strong evidence (26):
- ACVR2B (activin A receptor type 2B): Luciferase reporter assay, Western blot (site auacagaguuaagcuuguugcUguuacc); PMID 22431721
- BCLAF1 (BCL2 associated transcription factor 1): Luciferase reporter assay, Microarray, qRT-PCR, Western blot; PMID 28216661
- BMI1 (BMI1 proto-oncogene, polycomb ring finger): Luciferase reporter assay, qRT-PCR, Western blot; Immunohistochemistry, Microarray, qRT-PCR, Western blot; PMID 21851624, 26717043
- BMP1 (bone morphogenetic protein 1): Immunohistochemistry, Immunoprecipitation, Luciferase reporter assay, QRTPCR, Western Blot; PMID 23584484
- CDH2 (cadherin 2): Luciferase reporter assay, qRT-PCR, Western blot (site UGAUAUGCUUCAACACGCUUUUGUUACAUUGCAUUUGCUUUUAUUAAAA); qRT-PCR, Western blot; PMID 20979124, 21845495
- CDKN1B (cyclin dependent kinase inhibitor 1B): Immunohistochemistry, Immunoprecipitation, Luciferase reporter assay, QRTPCR, Westren Blot; PMID 23584484
- CHD1 (chromodomain helicase DNA binding protein 1): Luciferase reporter assay, Microarray, qRT-PCR; PMID 28217257
- DNMT3A (DNA methyltransferase 3 alpha): Luciferase reporter assay, qRT-PCR, Western blot; PMID 20979124
- ECT2 (epithelial cell transforming 2): Luciferase reporter assay, qRT-PCR, Flow cytometry; PMID 31960990
- FOXM1 (forkhead box M1): Immunofluorescence, qRT-PCR, Western blot; PMID 24748184
- HBEGF (heparin binding EGF like growth factor): Luciferase reporter assay, qRT-PCR, Western blot; PMID 20979124
- HNF4G (hepatocyte nuclear factor 4 gamma): Luciferase reporter assay, qRT-PCR, Western blot; PMID 25800782
- IGF1R (insulin like growth factor 1 receptor): Luciferase reporter assay, qRT-PCR, Western blot; PMID 20979124
- IL10 (interleukin 10): Luciferase reporter assay, Microarray, qRT-PCR (site CAAUUCCUCUGGGAAUGUUACA, CAAUUCCUCUGGGAAACAAUGA); PMID 26147452
- ITGA9 (integrin subunit alpha 9): Luciferase reporter assay, qRT-PCR, Western blot; PMID 20979124
- ITSN1 (intersectin 1): Luciferase reporter assay (site tagtctctgttaca); PMID 24197061
- KDM5B (lysine demethylase 5B): Luciferase reporter assay, qRT-PCR, Western blot; PMID 27874950, 27480251
- MALAT1 (metastasis associated lung adenocarcinoma transcript 1): Luciferase reporter assay, qRT-PCR (site attaguUGGCAGUGGcCUGUUACg); PMID 32349546
- MAPK1 (mitogen-activated protein kinase 1): ELISA, qRT-PCR, Western blotting (site UGUACCCUCGCAUGACUGUUACA); PMID 33987352
- PTPN12 (protein tyrosine phosphatase non-receptor type 12): Luciferase reporter assay, qRT-PCR, Western blot; Luciferase reporter assay, qRT-PCR, Western blot (site CUGUUAC); PMID 20979124, 27486333
- PTPN13 (protein tyrosine phosphatase non-receptor type 13): Luciferase reporter assay, qRT-PCR, Western blot; PMID 20979124
- RAC1 (Rac family small GTPase 1): Luciferase reporter assay, qRT-PCR, Western blot; PMID 20979124
- RBX1 (ring-box 1): Flow, Luciferase reporter assay, qRT-PCR, Western blot (site UAAUGACUUUCCCUGCUGUUACC); PMID 25412959
- SOCS2 (suppressor of cytokine signaling 2): Luciferase reporter assay, qRT-PCR, Western blot; PMID 20979124
- SOX5 (SRY-box transcription factor 5): Luciferase reporter assay, qRT-PCR, Western blot (site TGTGGGCCATATGTAGTTCATGCCATAAAAAG); PMID 22396742
- TLN2 (talin 2): Luciferase reporter assay; PMID 22829924

Weak evidence from CLASH, PMID 23622248 (7):
- AGO1 (argonaute RISC component 1)
- ELF1 (E74 like ETS transcription factor 1)
- H3C15 (H3 clustered histone 15)
- HNRNPA1 (heterogeneous nuclear ribonucleoprotein A1)
- SLC16A9 (solute carrier family 16 member 9)
- SRCAP (Snf2 related CREBBP activator protein)
- TYMS (thymidylate synthetase)

Weak evidence from HITS-CLIP, PMID 19536157 (4):
BKGD, CBY3, NUDT7, OTUD3

Weak evidence from HITS-CLIP, PMID 23313552 (5):
- C8orf17 (chromosome 8 putative open reading frame 17)
- SLC6A5 (solute carrier family 6 member 5)
- SPTY2D1 (SPT2 chromatin protein domain containing 1)
- UBL3 (ubiquitin like 3)
- UHMK1 (U2AF homology motif kinase 1)

Weak evidence from HITS-CLIP, PMID 23824327 (7):
- DNAL1 (dynein axonemal light chain 1)
- KIAA1210 (KIAA1210)
- NOTCH2NLA (notch 2 N-terminal like A)
- RAB11FIP1 (RAB11 family interacting protein 1)
- SLAMF1 (signaling lymphocytic activation molecule family member 1)
- SLC25A32 (solute carrier family 25 member 32)
- ZC3H12B (zinc finger CCCH-type containing 12B)

Weak evidence from HITS-CLIP, PMID 27418678 (1):
DUSP18

Weak evidence from HITS-CLIP, PMID 28735896 (1):
- SAMTOR (S-adenosylmethionine sensor upstream of mTORC1)

Weak evidence from Microarray, PMID 19569050 (1):
- EP300 (EP300 lysine acetyltransferase)

Weak evidence from PAR-CLIP, PMID 20371350 (5):
- CAPZA1 (capping actin protein of muscle Z-line subunit alpha 1)
- ZNF724 (zinc finger protein 724)
- BICD2 (BICD cargo adaptor 2)
- BTF3L4 (basic transcription factor 3 like 4)
- CAV1 (caveolin 1)

Weak evidence from PAR-CLIP, PMID 21572407 (9):
- AASDHPPT (aminoadipate-semialdehyde dehydrogenase-phosphopantetheinyl transferase)
- EIF4G2 (eukaryotic translation initiation factor 4 gamma 2)
- EPC2 (enhancer of polycomb 2)
- KPNA1 (karyopherin subunit alpha 1)
- PTBP1 (polypyrimidine tract binding protein 1)
- TJAP1 (tight junction associated protein 1)
- TJP1 (tight junction protein 1)
- TRUB1 (TruB pseudouridine synthase family member 1)
- ZNF280B (zinc finger protein 280B)

Weak evidence from PAR-CLIP, PMID 22012620 (3):
- ACBD7 (acyl-CoA binding domain containing 7)
- KMT5A (lysine methyltransferase 5A)
- POLR1F (RNA polymerase I subunit F)

Weak evidence from PAR-CLIP, PMID 23446348 (4):
- ARRDC2 (arrestin domain containing 2)
- CERT1 (ceramide transporter 1)
- ONECUT3 (one cut homeobox 3)
- TMEM242 (transmembrane protein 242)

Weak evidence from PAR-CLIP, PMID 23592263 (6):
- FXR1 (FMR1 autosomal homolog 1)
- TMED5 (transmembrane p24 trafficking protein 5)
- CHAC1 (ChaC glutathione specific gamma-glutamylcyclotransferase 1)
- SPRED1 (sprouty related EVH1 domain containing 1)
- FZD6 (frizzled class receptor 6)
- ARID2 (AT-rich interaction domain 2)

Weak evidence from PAR-CLIP, PMID 24398324 (2):
- BNIP2 (BCL2 interacting protein 2)
- GIGYF1 (GRB10 interacting GYF protein 1)

Weak evidence from PAR-CLIP, PMID 26701625 (7):
SPRY4, PEX26, ATP6V1F, SETD5, TMEM120B, EIF4H, HMGA2

Weak evidence from PAR-CLIP, PMID 27292025 (8):
AQP6 CARD8 CD274 FEM1A GIPC1 ME2 RBMS2 RDH11

microRNA: hsa-miR-194-5p
